RHEA:36435: a 1,2-diacyl-sn-glycero-3-phosphate(in) = a 1,2-diacyl-sn-glycero-3-phosphate(out)

Left side:
- a 1,2-diacyl-sn-glycero-3-phosphate [1,2-diacyl-sn-glycerol 3-phosphate(2−)] (inside): CHEBI:58608; formula C5H5O8PR2, charge -2; SMILES [1*]C(=O)OC[C@H](COP(=O)([O-])[O-])OC([2*])=O
Right side:
- a 1,2-diacyl-sn-glycero-3-phosphate [1,2-diacyl-sn-glycerol 3-phosphate(2−)] (outside): CHEBI:58608; formula C5H5O8PR2, charge -2; SMILES [1*]C(=O)OC[C@H](COP(=O)([O-])[O-])OC([2*])=O
Reaction SMILES (left to right): [1*]C(=O)OC[C@H](COP(=O)([O-])[O-])OC([2*])=O>>[1*]C(=O)OC[C@H](COP(=O)([O-])[O-])OC([2*])=O
Status: approved, transport across a membrane, chemically balanced.
General form of 1 reaction(s):
- 1,2-di-(9Z-octadecenoyl)-sn-glycero-3-phosphate(in) = 1,2-di-(9Z-octadecenoyl)-sn-glycero-3-phosphate(out) (RHEA:85439)

Enzymes curated in Swiss-Prot (19 proteins, 9 organisms):
- Drosophila melanogaster (Fruit fly): rdgB, Protein retinal degeneration B (P43125; physiological direction left-to-right; experimental; PMID:22822086)
- Homo sapiens (Human): TRIAP1, TP53-regulated inhibitor of apoptosis 1 (O43715; experimental; PMID:23931759); PLTP, Phospholipid transfer protein (P55058; physiological direction left-to-right; experimental; PMID:9132017); VAT1, NADPH-dependent quinone oxidoreductase VAT1 (Q99536; experimental; PMID:32005660); PITPNC1, Cytoplasmic phosphatidylinositol transfer protein 1 (Q9UKF7; physiological direction left-to-right; experimental; PMID:22822086); PRELID1, PRELI domain-containing protein 1, mitochondrial (Q9Y255; experimental; PMID:23931759)
- Bos taurus (Bovine): PRELID1, PRELI domain-containing protein 1, mitochondrial (Q32KN9; by similarity)
- Danio rerio (Zebrafish) (Brachydanio rerio): vat1, NADPH-dependent quinone oxidoreductase VAT1 (Q8JFV8; by similarity)
- Gallus gallus (Chicken): PRELID1, PRELI domain-containing protein 1, mitochondrial (Q90673; by similarity)
- Mus musculus (Mouse): Pltp, Phospholipid transfer protein (P55065; physiological direction left-to-right; by similarity); Vat1, NADPH-dependent quinone oxidoreductase VAT1 (Q62465; by similarity); Pitpnc1, Cytoplasmic phosphatidylinositol transfer protein 1 (Q8K4R4; physiological direction left-to-right; by similarity); Prelid1, PRELI domain-containing protein 1, mitochondrial (Q8R107; by similarity); Triap1, TP53-regulated inhibitor of apoptosis 1 (Q9D8Z2; by similarity)
- Rattus norvegicus (Rat): Vat1, NADPH-dependent quinone oxidoreductase VAT1 (Q3MIE4; by similarity)
- Xenopus laevis (African clawed frog): triap1-b, TP53-regulated inhibitor of apoptosis 1-B (Q6DD38; by similarity); triap1-a, TP53-regulated inhibitor of apoptosis 1-A (Q6INR6; by similarity)
- Xenopus tropicalis (Western clawed frog) (Silurana tropicalis): triap1, TP53-regulated inhibitor of apoptosis 1 (A9ULB4; by similarity); pitpnc1, Cytoplasmic phosphatidylinositol transfer protein 1 (Q28CA0; physiological direction left-to-right; by similarity)

Literature: PMID:32005660, PMID:23931759, PMID:9132017, PMID:23042293
